A KEGG ortholog group

Functional classification:
  KEGG Orthology (KO) > Brite Hierarchies > Protein families: genetic information processing > Ubiquitin system
  Enzymes > 2. Transferases > 2.3  Acyltransferases > 2.3.2  Aminoacyltransferases > 2.3.2.31  RBR-type E3 ubiquitin transferase
  Ubiquitin system > Ubiquitin ligases (E3) > Single Ring-finger type E3 > RBR proteins

Name of this ortholog: E3 ubiquitin-protein ligase RNF144
KEGG ortholog K11975
Symbol: RNF144
EC: 2.3.2.31

Genes in model organisms:
  Homo sapiens (human): RNF144B, RNF144A
  Mus musculus (house mouse): Rnf144a, Rnf144b
  Arabidopsis thaliana (thale cress): AT3G14250, AT3G53690
  Rattus norvegicus (rat): Rnf144b, Rnf144a
  Danio rerio (zebrafish): rnf144b, rnf144ab, rnf144aa
  Oryza sativa japonica (Japanese rice): 136354014, 4345732, 4347076

References:
  Ng CC et al. p53RFP, a p53-inducible RING-finger protein, regulates the stability of p21WAF1. Oncogene 22:4449-58 (2003) doi:10.1038/sj.onc.1206586
